Heptachlor
Rattus norvegicus, Comparative Toxicogenomics Database, MeSH D006533

Heptachlor results in decreased expression of mRNA:
- Abcc6, Alcam, Aqp11, Aqp9, Atp6v0e2, C1qa, Cfd, Chrna1, Cox5b, Faah, Fn1, Hipk2, Igf1, Il13ra1, Maob, Nnt, Orai1, P2rx4, Pdk4, Psmb9, Ptger3, Sgms1, Slc10a1, Slc16a1, Slc16a4, Slc16a7, Slc17a2, Slc17a3, Slc19a2, Slc25a1, Slc29a1, Slc2a2, Slc30a5, Slc31a2, Slc34a2, Slc37a4, Slc5a6, Slc7a2, Slc7a6, Tgm2, Uqcrh, Wfdc2 (PMID 23153324)
- Sult1a1, Sult2a1 (PMID 9566755)

Heptachlor results in increased expression of mRNA:
- Abcc1, Aurkb, Bcat1, Ccnb1, Ccnb2, Cdkn3, Cenpe, E2f8, Ect2, Elovl7, Ezh2, Fmnl2, Hk2, Kif18b, Lrrc1, Mad2l1, Mmd, Mmp9, Nt5dc2, Pttg1, Rfc4, Slc38a1, Trip13 (PMID 23153324)

Heptachlor results in increased expression of:
- Esr1, Pgr (PMID 27240701)
- Tspo (PMID 14699885)

Heptachlor results in increased expression of protein:
- Bcl2 (PMID 14678745)
- Slc6a3 (PMID 11719704)

Heptachlor binds to protein:
- Ar (PMID 14565775)

Heptachlor affects the secretion of protein:
- Ins1 (PMID 31923579)

Heptachlor results in decreased expression of protein:
- Slc2a4 (PMID 31923579)

Interactions in context:
- Heptachlor promotes the reaction [NGF protein results in increased expression of CAMK2A mRNA] (PMID 28385489)
- Heptachlor inhibits the reaction [TGFB1 protein results in increased localization of CYCS protein] (PMID 14678745)
- Heptachlor inhibits the reaction [Estradiol results in increased activity of ESR1 protein] (PMID 28531659)
- Heptachlor promotes the reaction [NGF protein results in increased expression of GAP43 mRNA] (PMID 28385489)
- Heptachlor results in increased phosphorylation of and results in increased activity of MAPK1 protein (PMID 14678745)
- Heptachlor results in increased phosphorylation of and results in increased activity of MAPK3 protein (PMID 14678745)
- Heptachlor promotes the reaction [NGF protein results in increased expression of TUBB3 mRNA] (PMID 28385489)
- 1-(5-Isoquinolinesulfonyl)-2-Methylpiperazine inhibits the reaction [Heptachlor affects the localization of PRKCA protein] (PMID 14678745)
- calphostin C inhibits the reaction [Heptachlor affects the localization of PRKCA protein] (PMID 14678745)
- Heptachlor affects the localization of and results in increased activity of PRKCA protein (PMID 14678745)
- Staurosporine inhibits the reaction [Heptachlor affects the localization of PRKCA protein] (PMID 14678745)
- 1-(5-Isoquinolinesulfonyl)-2-Methylpiperazine inhibits the reaction [Heptachlor affects the localization of PRKCD protein] (PMID 14678745)
- calphostin C inhibits the reaction [Heptachlor affects the localization of PRKCD protein] (PMID 14678745)
- Heptachlor affects the localization of and results in increased activity of PRKCD protein (PMID 14678745)
- Staurosporine inhibits the reaction [Heptachlor affects the localization of PRKCD protein] (PMID 14678745)

Effects on cell and tissue processes:
- Heptachlor affects glucose import, in Muscle Fibers, Skeletal, Cell Line (PMID 31923579)
- [Heptachlor affects glucose import] which results in decreased uptake of 2-(N-(7-nitrobenz-2-oxa-1,3-diazol-4-yl)amino)-2-deoxyglucose, in Muscle Fibers, Skeletal, Cell Line (PMID 31923579)
- INS1 protein affects the reaction [[Heptachlor affects glucose import] which results in decreased uptake of 2-(N-(7-nitrobenz-2-oxa-1,3-diazol-4-yl)amino)-2-deoxyglucose], in Muscle Fibers, Skeletal, Cell Line (PMID 31923579)
- Heptachlor inhibits the reaction [Triiodothyronine results in increased positive regulation of cell population proliferation], in Pituitary Gland, Cell Line, Tumor (PMID 28531659)
- Heptachlor inhibits the reaction [NGF protein results in increased positive regulation of neuron projection development], in PC12 Cells (PMID 28385489)
- Heptachlor affects reactive nitrogen species metabolic process, in Muscle Fibers, Skeletal, Cell Line (PMID 31923579)
- [Heptachlor affects reactive nitrogen species metabolic process] which results in decreased abundance of Nitric Oxide, in Muscle Fibers, Skeletal, Cell Line (PMID 31923579)
- Heptachlor affects reactive oxygen species metabolic process, in Muscle Fibers, Skeletal, Cell Line, Intracellular Space (PMID 31923579)
- Heptachlor affects reactive oxygen species metabolic process, in Insulin-Secreting Cells, Cell Line, Intracellular Space (PMID 31923579)
- [Heptachlor affects reactive oxygen species metabolic process] which results in increased abundance of Reactive Oxygen Species, in Muscle Fibers, Skeletal, Cell Line, Intracellular Space (PMID 31923579)
- [Heptachlor affects reactive oxygen species metabolic process] which results in increased abundance of Reactive Oxygen Species, in Insulin-Secreting Cells, Cell Line, Intracellular Space (PMID 31923579)
- Heptachlor affects superoxide anion generation, in Muscle Fibers, Skeletal, Cell Line (PMID 31923579)
- [Heptachlor affects superoxide anion generation] which results in increased abundance of Peroxynitrous Acid, in Muscle Fibers, Skeletal, Cell Line (PMID 31923579)
